Organism: Pseudothermotoga lettingae (strain ATCC BAA-301 / DSM 14385 / NBRC 107922 / TMO) (Thermotoga lettingae)

Member: D-alanine--D-alanine ligase, gene ddl (Tlet_1858), UniProt A8F8C8, EC 6.3.2.4
  2 D-alanine + ATP = D-alanyl-D-alanine + ADP + phosphate + H(+) [RHEA:11224]
  Cofactors: Mg(2+), Mn(2+)
  Location: Cytoplasm
  Evidence for the pathway: by sequence model
Member: UDP-N-acetylglucosamine 1-carboxyvinyltransferase, gene murA (Tlet_1620), UniProt A8F7P0, EC 2.5.1.7
  phosphoenolpyruvate + UDP-N-acetyl-alpha-D-glucosamine = UDP-N-acetyl-3-O-(1-carboxyvinyl)-alpha-D-glucosamine + phosphate [RHEA:18681]
  Location: Cytoplasm
  Evidence for the pathway: by sequence model
Member: UDP-N-acetylenolpyruvoylglucosamine reductase, gene murB (Tlet_0539), UniProt A8F4M2, EC 1.3.1.98
  UDP-N-acetyl-alpha-D-muramate + NADP(+) = UDP-N-acetyl-3-O-(1-carboxyvinyl)-alpha-D-glucosamine + NADPH + H(+) [RHEA:12248]
  Cofactors: FAD
  Location: Cytoplasm
  Function: Cell wall formation.
  Evidence for the pathway: by sequence model
Member: UDP-N-acetylmuramate--L-alanine ligase, gene murC (Tlet_0640), UniProt A8F4X2, EC 6.3.2.8
  UDP-N-acetyl-alpha-D-muramate + L-alanine + ATP = UDP-N-acetyl-alpha-D-muramoyl-L-alanine + ADP + phosphate + H(+) [RHEA:23372]
  Location: Cytoplasm
  Evidence for the pathway: by sequence model
Member: UDP-N-acetylmuramoylalanine--D-glutamate ligase, gene murD (Tlet_0637), UniProt A8F4W9, EC 6.3.2.9
  UDP-N-acetyl-alpha-D-muramoyl-L-alanine + D-glutamate + ATP = UDP-N-acetyl-alpha-D-muramoyl-L-alanyl-D-glutamate + ADP + phosphate + H(+) [RHEA:16429]
  Location: Cytoplasm
  Evidence for the pathway: by sequence model
Member: UDP-N-acetylglucosamine--N-acetylmuramyl-(pentapeptide) pyrophosphoryl-undecaprenol N-acetylglucosamine transferase, gene murG (Tlet_0639), UniProt A8F4X1, EC 2.4.1.227
  di-trans,octa-cis-undecaprenyl diphospho-N-acetyl-alpha-D-muramoyl-L-alanyl-D-glutamyl-meso-2,6-diaminopimeloyl-D-alanyl-D-alanine + UDP-N-acetyl-alpha-D-glucosamine = di-trans,octa-cis-undecaprenyl diphospho-[N-acetyl-alpha-D-glucosaminyl-(1->4)]-N-acetyl-alpha-D-muramoyl-L-alanyl-D-glutamyl-meso-2,6-diaminopimeloyl-D-alanyl-D-alanine + UDP + H(+) [RHEA:31227]
  Location: Cell inner membrane; Peripheral membrane protein; Cytoplasmic side
  Function: Cell wall formation. Catalyzes the transfer of a GlcNAc subunit on undecaprenyl-pyrophosphoryl-MurNAc-pentapeptide (lipid intermediate I) to form undecaprenyl-pyrophosphoryl-MurNAc-(pentapeptide)GlcNAc (lipid intermediate II).
  Evidence for the pathway: by sequence model

Pathway: peptidoglycan biosynthesis (cell wall biogenesis) in Pseudothermotoga lettingae (strain ATCC BAA-301 / DSM 14385 / NBRC 107922 / TMO) (Thermotoga lettingae).
